Reaction: 2-oxopent-4-enoate (MNXM1364411) + H(+) (MNXM1) + benzoate (MNXM217) = 2,6-dioxo-6-phenylhexa-3-enoate (MNXM1371072) + H2O (WATER)
Mass and charge balanced.
Compounds:
- 2-oxopent-4-enoate (MNXM1364411; chebi:11641), C5H5O3, charge -1, SMILES C=CCC(=O)C(=O)[O-]
- H(+) (MNXM1; mnx:PROTON), H, charge 1, SMILES [H+]
- benzoate (MNXM217; chebi:16150), C7H5O2, charge -1, SMILES O=C([O-])C1=CC=CC=C1
- 2,6-dioxo-6-phenylhexa-3-enoate (MNXM1371072; chebi:64675), C12H9O4, charge -1, SMILES O=C([O-])C(=O)C=CCC(=O)C1=CC=CC=C1
- H2O (WATER; mnx:WATER), H2O, charge 0, SMILES [H]O[H]

The same reaction in each source database:
- Rhea: 2,6-dioxo-6-phenylhexa-3-enoate + H2O = 2-oxopent-4-enoate + benzoate + H(+)

Names: 2,6-dioxo-6-phenylhexa-3-enoate hydrolase
EC numbers: 3.7.1.8 (2,6-dioxo-6-phenylhexa-3-enoate hydrolase)
Source identifiers: Rhea 17161
MetaNetX MNXR198328
